A glycan

## Properties
* Mass: 892.8 (PP-Dol)
* Composition: (GlcNAc)2 (Man)3 (PP-Dol)1

## Reactions
* G00005 + GDP-D-mannose <=> G10526 + GDP (R06127, EC 2.4.1.131)
* GDP-D-mannose + G00004 <=> GDP + G00005 (R06238, EC 2.4.1.257)

## Pathways
* N-Glycan biosynthesis (map00510)
* Metabolic pathways (map01100)

## Modules
* N-glycan precursor biosynthesis (M00055)

This glycan is (GlcNAc)2 (Man)3 (PP-Dol)1.
KEGG glycan G00005

## Cross-references
* CCSD
* :
* 5787
* 11886
* 11899
* 21940
* GlyTouCan:
* G43547MI
* JCGGDB:
* JCGG-STR026209
